Pathway figure: Exploiting sulphur-carrier proteins from primary metabolism for 2-thiosugar biosynthesis
Paper: Exploiting sulphur-carrier proteins from primary metabolism for 2-thiosugar biosynthesis. Eita Sasaki, et al. Nature. 2014 Jun 19;510(7505):427-431. PMC4082789, F2

Caption: a, Organization of the putative thiamin biosynthetic gene cluster and proposed thiamin biosynthetic pathway in A. orientalis. *The genes encoding MoeZ and ThiL are not found in the gene cluster. The gene encoding the ThiS-activating enzyme, ThiF, is also absent in the genome. †Two genes encoding proteins homologous to ThiD are found in the gene cluster. b, Organization of the putative molybdopterin biosynthetic gene cluster and proposed molybdenum cofactor biosynthetic pathway in A. orientalis. *The genes encoding MoeZ and MoeA were not found in the gene cluster. The gene encoding the MoaD-activating enzyme, MoeB, is also absent in the genome. c, Organization of the putative cysteine biosynthetic gene cluster and proposed cysteine biosynthetic pathway in A. orientalis. *The gene encoding MoeZ is not found in the gene cluster. d, Organization near the moaD homologue, moaD2, found in the A. orientalis genome. e, Organization near moeZ found in the A. orientalis genome and the conserved domains of AoMoeZ predicted by BLAST analysis.
